N-acetyl-L-cysteine + H2O = L-cysteine + acetate
Rhea reaction RHEA:75515

Left side:
- N-acetyl-L-cysteine [N-acetyl-L-cysteinate]: CHEBI:78236; formula C5H8NO3S, charge -1; SMILES CC(=O)N[C@@H](CS)C(=O)[O-]
- H2O [water]: CHEBI:15377; formula H2O, charge 0; SMILES O
Right side:
- L-cysteine [L-cysteine zwitterion]: CHEBI:35235; formula C3H7NO2S, charge 0; SMILES [NH3+][C@@H](CS)C(=O)[O-]
- acetate: CHEBI:30089; formula C2H3O2, charge -1; SMILES CC(=O)[O-]
Reaction SMILES (left to right): CC(=O)N[C@@H](CS)C(=O)[O-].[H]O[H]>>[NH3+][C@@H](CS)C(=O)[O-].CC(=O)[O-]
Status: approved, chemically balanced.
Gene Ontology function: GO:0004046 aminoacylase activity
Cross-references: Reactome R-HSA-9753944.2; MetaCyc RXN-22642
Specific form of: an N-acyl-L-amino acid + H2O = an L-alpha-amino acid + a carboxylate (RHEA:15565)

Enzymes curated in Swiss-Prot (2 proteins, 1 organisms):
- Bacillus subtilis (strain 168): sndA, N-acetyl-L-cysteine deacetylase (O34980; physiological direction left-to-right; experimental; PMID:35584544); scmP, N-acetylcysteine deacetylase (P54955; physiological direction left-to-right; curator inference; PMID:29626092)

Literature: PMID:35584544
